Data on one enzyme class from the literature (BRENDA) (part 2 of 4)
Reaction: ATP + 2'-deoxynucleoside = ADP + 2'-deoxynucleoside 5'-phosphate
IC50 in Drosophila melanogaster: 0.00257 mM for (E)-5-(2-bromovinyl)-2'-deoxyuridine (IC50: 0.00257 mM for reaction with thymidine and 0.00194 mM for reaction with 2'-deoxycytidine) [Johansson 1999]; 0.0163 mM for 1-(2-deoxy-2-fluoro-beta-D-arabinofuranosyl)-5-iodouracil (IC50: 0.0163 mM for reaction with thymidine and 0.0154 mM for reaction with 2'-deoxycytidine) [Johansson 1999]; 0.0258 mM for 5-fluoro-2'-deoxyuridine (IC50: 0.0258 mM for reaction with thymidine and 0.02235 mM for reaction with 2'-deoxycytidine) [Johansson 1999]; 0.0277 mM for (E)-5-(2-bromovinyl)-1-beta-D-arabinofuranosyluracil (IC50: 0.0277 mM for reaction with thymidine and 0.0158 mM for reaction with 2'-deoxycytidine) [Johansson 1999]; 0.0419 mM for 3'-azido-2',3'-dideoxythymidine (IC50: 0.0419 mM for reaction with thymidine and 0.0296 mM for reaction with 2'-deoxycytidine) [Johansson 1999]; 0.0534 mM for 1-beta-D-arabinofuranosylcytosine (IC50: 0.0534 mM for reaction with thymidine and 0.089 mM for reaction with 2'-deoxycytidine) [Johansson 1999]; 0.057 mM for 1-beta-D-arabinofuranosyluracil (IC50: 0.057 mM for reaction with thymidine and 0.058 mM for reaction with 2'-deoxycytidine) [Johansson 1999]; 0.0648 mM for 1-beta-D-arabinofuranosylthymidine (IC50: 0.0648 mM for reaction with thymidine and 0.0348 mM for reaction with 2'-deoxycytidine) [Johansson 1999]; 0.075 mM for 2',3'-dideoxythymidine (IC50: 0.075 mM for reaction with thymidine and 0.0703 mM for reaction with 2'-deoxycytidine) [Johansson 1999]; 0.123 mM for 2-chloro-2'-deoxyadenosine (IC50: 0.123 mM for reaction with thymidine and 0.12 mM for reaction with 2'-deoxycytidine) [Johansson 1999]; 0.145 mM for 2',2'-difluorodeoxycytidine (IC50: 0.145 mM for reaction with thymidine and 0.102 mM for reaction with 2'-deoxycytidine) [Johansson 1999]; 0.74 mM for 2'-deoxy-3'-thiacytidine (IC50: 0.74 mM for reaction with thymidine and 0.868 mM for reaction with 2'-deoxycytidine) [Johansson 1999]; 0.76 mM for 2',3'-dideoxycytidine (IC50: 0.76 mM for reaction with thymidine and 0.838 mM for reaction with 2'-deoxycytidine) [Johansson 1999]; 0.805 mM for 2',3'-dehydro-3'-deoxythymidine (IC50 for reaction with 2'-deoxycytidine is 0.805 mM) [Johansson 1999]; 1 mM for 2',3'-dehydro-3'-deoxythymidine (IC50 for reaction with thymidine is greater than 1000 microM) [Johansson 1999]; 0.0026 mM for (E)-5-(2-bromovinyl)-2'-deoxyuridine 5'-monophosphate (IC50: 0.0026 mM, reaction with thymidine, fusion protein with glutathione S-transferase) [Balzarini 2000]
IC50 in Drosophila melanogaster: 0.0069 mM for (E)-5-(2-bromovinyl)-2'-deoxyuridine 5'-triphosphate (IC50: 0.0069 mM, reaction with thymidine, fusion protein with glutathione S-transferase. The inhibitor is efficiently metabolized to its 5'-mono-, 5'-di- and 5'-triphosphate derivatives in the insect cell culture and abundently incorporated into the insec) [Balzarini 2000]; 0.012 mM for dTTP (IC50: 0.012 mM, reaction with thymidine, fusion protein with glutathione S-transferase) [Balzarini 2000]
KM in Drosophila melanogaster: 0.001 mM for thymidine (pH 8.0, 22°C) [Munch-Petersen 1998a]; 0.001 mM for 2'-deoxycytidine (pH 8.0, 22°C) [Munch-Petersen 1998a, Munch-Petersen 1998b]; 0.0014 mM for ATP (pH 8.0, 22°C, reaction with 2'-deoxycytidine) [Munch-Petersen 1998a]; 0.0022 mM for ATP (pH 8.0, 22°C, reaction with thymidine) [Munch-Petersen 1998a]; 0.0009 mM for thymidine (pH 8.0, 22°C) [Munch-Petersen 1998b]; 0.028 mM for 1-beta-D-arabinofuranosylcytosine [Munch-Petersen 1998b]; 0.109 mM for 2'-deoxyadenosine (pH 8.0, 22°C) [Munch-Petersen 1998b]; 0.654 mM for 2'-deoxyguanosine (pH 8.0, 22°C) [Munch-Petersen 1998b]; 0.0016 mM for thymidine (pH 8, 37°C) [Johansson 1999]; 0.0026 mM for 2'-deoxycytidine (pH 8, 37°C) [Johansson 1999]; 0.373 mM for 2'-deoxyadenosine (pH 8, 37°C) [Johansson 1999]; 2 mM for 2'-deoxyguanosine (pH 8, 37°C) [Johansson 1999]; 0.0012 mM for thymidine (pH 7.8, 22°C, recombinant enzyme) [Munch-Petersen 2000]; 0.0023 mM for 2'-deoxycytidine (pH 7.8, 22°C, recombinant enzyme) [Munch-Petersen 2000]; 0.225 mM for 2'-deoxyadenosine (pH 7.8, 22°C, recombinant enzyme) [Munch-Petersen 2000]; 0.665 mM for 2'-deoxyguanosine (pH 7.8, 22°C, recombinant enzyme) [Munch-Petersen 2000]; 0.0045 mM for (E)-5-(2-bromovinyl)-2'-deoxyuridine (37°C, fusion protein with glutathione S-transferase) [Balzarini 2000]; 0.0072 mM for 3'-azido-2',3'-dideoxythymidine (mutant enzyme N45D/N64D) [Knecht 2000]; 0.0083 mM for 3'-azido-2',3'-dideoxythymidine [Knecht 2000]; 0.0242 mM for thymidine (mutant enzyme N45D/N64D) [Knecht 2000]; 0.0964 mM for 2'-deoxycytidine (mutant enzyme N45D/N64D) [Knecht 2000]; 1.093 mM for 2',3'-dideoxycytidine (mutant enzyme N45D/N64D) [Knecht 2000]; 1.124 mM for 2',3'-dideoxycytidine [Knecht 2000]; 2.004 mM for 2'-deoxyguanosine (mutant enzyme N45D/N64D) [Knecht 2000]; 3.16 mM for 2'-deoxyadenosine (mutant enzyme N45D/N64D) [Knecht 2000]; 0.0014 mM for ATP [Krawiec 2003a]; straight forward hyperbolic kinetic reaction mechanism following a compulsory ordered steady-state reaction mechanism with formation of a ternary complex [Eriksson 2002]; 0.0012 mM for thymidine (recombinant wild-type enzyme) [Knecht 2002a]; 0.0023 mM for 2'-deoxycytidine (recombinant wild-type enzyme) [Knecht 2002a]; 0.0025 mM for 2'-deoxycytidine (recombinant mutant V84A) [Knecht 2002a]; 0.0113 mM for thymidine (recombinant mutant V84A) [Knecht 2002a]; 0.0129 mM for 2'-deoxycytidine (recombinant mutant V84S) [Knecht 2002a]; 0.0247 mM for thymidine (recombinant mutant V84S) [Knecht 2002a]
KM in Drosophila melanogaster: 0.04 mM for 2'-deoxyguanosine (recombinant mutant V84A/M88R/A110D) [Knecht 2002a]; 0.064 mM for thymidine (recombinant mutant A110D) [Knecht 2002a]; 0.091 mM for 2'-deoxycytidine (recombinant mutant A110D) [Knecht 2002a]; 0.147 mM for 2'-deoxyguanosine (recombinant mutant V84A) [Knecht 2002a]; 0.15 mM for 2'-deoxyadenosine (recombinant mutant V84S) [Knecht 2002a]; 0.153 mM for 2'-deoxyadenosine (recombinant mutant V84A/M88R/A110D) [Knecht 2002a]; 0.159 mM for 2'-deoxyguanosine (recombinant mutant V84S/M88R/A110D) [Knecht 2002a]; 0.225 mM for 2'-deoxyadenosine (recombinant wild-type enzyme) [Knecht 2002a]; 0.237 mM for thymidine (recombinant mutant M88R) [Knecht 2002a]; 0.239 mM for 2'-deoxyadenosine (recombinant mutant A110D) [Knecht 2002a]; 0.257 mM for 2'-deoxyguanosine (recombinant mutant A110D) [Knecht 2002a]; 0.292 mM for Dideoxycytidine (recombinant mutant V84A) [Knecht 2002a]; 0.36 mM for 2'-deoxyadenosine (recombinant mutant M88R/A110D) [Knecht 2002a]; 0.375 mM for 2'-deoxyguanosine (recombinant mutant V84S) [Knecht 2002a]; 0.388 mM for 2'-deoxyadenosine (recombinant mutant V84S/M88R/A110D) [Knecht 2002a]; 0.549 mM for 2'-deoxyguanosine (recombinant mutant M88R/A110D) [Knecht 2002a]; 0.584 mM for 2'-deoxycytidine (recombinant mutant M88R/A110D) [Knecht 2002a]; 0.627 mM for 2'-deoxycytidine (recombinant mutant V84A/M88R/A110D) [Knecht 2002a]; 0.645 mM for 2'-deoxyguanosine (recombinant mutant M88R) [Knecht 2002a]; 0.665 mM for 2'-deoxyguanosine (recombinant wild-type enzyme) [Knecht 2002a]; 0.674 mM for 2'-deoxycytidine (recombinant mutant V84M) [Knecht 2002a]; 0.7 mM for 2'-deoxyadenosine (recombinant mutant V84A) [Knecht 2002a]; 0.829 mM for thymidine (recombinant mutant V84M) [Knecht 2002a]; 0.852 mM for 2'-deoxyadenosine (recombinant mutant V84M) [Knecht 2002a]; 1.039 mM for 2'-deoxycytidine (recombinant mutant M88R) [Knecht 2002a]; 1.124 mM for Dideoxycytidine (recombinant wild-type enzyme) [Knecht 2002a]; 1.512 mM for thymidine (recombinant mutant V84A/M88R/A110D) [Knecht 2002a]; 1.911 mM for 2'-deoxyguanosine (recombinant mutant V84M) [Knecht 2002a]; 2.088 mM for 2'-deoxyadenosine (recombinant mutant M88R) [Knecht 2002a]; 2.162 mM for 2'-deoxycytidine (recombinant mutant V84S/M88R/A110D) [Knecht 2002a]; 2.425 mM for thymidine (recombinant mutant M88R/A110D) [Knecht 2002a]; 6.56 mM for thymidine (recombinant mutant V84S/M88R/A110D) [Knecht 2002a]; 0.0025 mM for 2'-deoxythymidine (pH 7.6, 37°C, recombinant wild-type enzyme) [Solaroli 2003]
KM in Drosophila melanogaster: 0.0031 mM for 2'-deoxythymidine (pH 7.6, 37°C, recombinant mutant F114A) [Solaroli 2003]; 0.0047 mM for 2'-deoxythymidine (pH 7.6, 37°C, recombinant mutant Q81N) [Solaroli 2003]; 0.022 mM for 2'-deoxythymidine (pH 7.6, 37°C, recombinant mutant F114Y) [Solaroli 2003]; 0.1 mM for 2'-deoxythymidine (above, pH 7.6, 37°C, recombinant mutants I29H and Q81D) [Solaroli 2003]; 0.373 mM for 2'-deoxyadenosine (pH 7.6, 37°C, recombinant wild-type enzyme) [Solaroli 2003]; 0.625 mM for 2'-deoxyadenosine (pH 7.6, 37°C, recombinant mutant Q81N) [Solaroli 2003]; 0.985 mM for 2'-deoxyguanosine (pH 7.6, 37°C, recombinant mutant Q81N) [Solaroli 2003]; 2 mM for 2'-deoxyguanosine (pH 7.6, 37°C, recombinant wild-type enzyme) [Solaroli 2003]; 0.0009 mM for 2'-deoxycytidine (recombinant mutant N45D) [Welin 2005]; 0.0009 mM for 2'-deoxythymidine (recombinant mutants N45D) [Welin 2005]; 0.0111 mM for 3'-azido-2',3'-didehydro-3'-deoxythymidine (recombinant mutant N64D) [Welin 2005]; 0.0117 mM for 3'-azido-2',3'-didehydro-3'-deoxythymidine (recombinant mutant N45D) [Welin 2005]; 0.0232 mM for 2'-deoxythymidine (recombinant mutant N64D) [Welin 2005]; 0.118 mM for 2'-deoxycytidine (recombinant mutant N64D) [Welin 2005]; 0.119 mM for 2'-deoxyadenosine (recombinant mutant N45D) [Welin 2005]; 0.412 mM for 2'-deoxyguanosine (recombinant mutant N45D) [Welin 2005]; 3.82 mM for 2'-deoxyadenosine (recombinant mutant N64D) [Welin 2005]; 20.35 mM for 2'-deoxyguanosine (recombinant mutant N64D) [Welin 2005]; 0.0025 mM for 2'-deoxythymidine (recombinant wild-type enzyme, pH 7.6, 37°C) [Solaroli 2004]; 0.79 mM for 2'-deoxythymidine (recombinant N-terminally truncated mutant M88R, pH 7.6, 37°C) [Solaroli 2004]; 0.92 mM for ganciclovir (recombinant mutant M88R, pH 7.6, 37°C) [Solaroli 2004]; 0.93 mM for 2'-deoxythymidine (recombinant mutant M88R, pH 7.6, 37°C) [Solaroli 2004]; 1.2 mM for ganciclovir (recombinant N-terminally truncated mutant M88R, pH 7.6, 37°C) [Solaroli 2004]; 1.75 mM for ganciclovir (recombinant N-terminally truncated mutant V84A/M88R, pH 7.6, 37°C) [Solaroli 2004]; 2.68 mM for ganciclovir (recombinant mutant V84A/M88R, pH 7.6, 37°C) [Solaroli 2004]; 3.3 mM for 2'-deoxythymidine (recombinant N-terminally truncated mutant V84A/M88R, pH 7.6, 37°C) [Solaroli 2004]; 5.02 mM for 2'-deoxythymidine (recombinant mutant V84A/M88R, pH 7.6, 37°C) [Solaroli 2004]; 5.06 mM for ganciclovir (recombinant mutant V84A/M88R/A110D, pH 7.6, 37°C) [Solaroli 2004]; 0.0012 mM for 2'-deoxythymidine (37°C, pH 7.5, wild-type enzyme) [Egeblad-Welin 2007]
KM in Drosophila melanogaster: 0.0022 mM for 5-(E)-(2-bromvinyl)-2'-deoxyuridine (37°C, pH 7.5, wild-type enzyme) [Egeblad-Welin 2007]; 0.0023 mM for 2'-deoxycytidine (37°C, pH 7.5, wild-type enzyme) [Egeblad-Welin 2007]; 0.0037 mM for 2'-deoxycytidine (37°C, pH 7.5, mutant enzyme E52D) [Egeblad-Welin 2007]; 0.0037 mM for 2'-deoxythymidine (37°C, pH 7.5, mutant enzyme E52H) [Egeblad-Welin 2007]; 0.0038 mM for 2'-deoxythymidine (37°C, pH 7.5, mutant enzyme E52D) [Egeblad-Welin 2007]; 0.0049 mM for 5-(E)-(2-bromvinyl)-2'-deoxyuridine (37°C, pH 7.5, mutant enzyme Y70W) [Egeblad-Welin 2007]; 0.0058 mM for 2'-deoxycytidine (37°C, pH 7.5, mutant enzyme E52H) [Egeblad-Welin 2007]; 0.0089 mM for 2'-deoxythymidine (37°C, pH 7.5, mutant enzyme R105H) [Egeblad-Welin 2007]; 0.0243 mM for 1-(beta-D-arabinofuranosyl)-cytosine (37°C, pH 7.5, wild-type enzyme) [Egeblad-Welin 2007]; 0.062 mM for 1-(beta-D-arabinofuranosyl)-thymine (37°C, pH 7.5, wild-type enzyme) [Egeblad-Welin 2007]; 0.113 mM for 2'-deoxycytidine (37°C, pH 7.5, mutant enzyme R105H) [Egeblad-Welin 2007]; 0.205 mM for 2'-deoxycytidine (37°C, pH 7.5, mutant enzyme Q81N) [Egeblad-Welin 2007]; 0.231 mM for 2'-deoxythymidine (37°C, pH 7.5, mutant enzyme Q81N) [Egeblad-Welin 2007]; 0.246 mM for 2'-deoxycytidine (37°C, pH 7.5, mutant enzyme Y70W) [Egeblad-Welin 2007]; 0.251 mM for 2'-deoxythymidine (37°C, pH 7.5, mutant enzyme Y70W) [Egeblad-Welin 2007]; 0.357 mM for 1-(beta-D-arabinofuranosyl)-thymine (37°C, pH 7.5, mutant enzyme Y70W) [Egeblad-Welin 2007]; 1.441 mM for 1-(beta-D-arabinofuranosyl)-cytosine (37°C, pH 7.5, mutant enzyme Y70W) [Egeblad-Welin 2007]; Km-values of chimeric enzymes [Gerth 2007]; 0.0207 mM for 2'-deoxy-2',2'-difluorocytidine [Knecht 2009]; 0.00068 mM for 6-amino-5-nitro-3-(1'-beta-D-2'-deoxyribofuranosyl)-2(1H)-pyridone (mutant enzyme Q81E, at pH 7.6 and 37°C) [Chen 2017]; 0.0087 mM for 2'-deoxycytidine (wild type enzyme, at pH 7.6 and 37°C) [Chen 2017]; 0.0113 mM for 2'-deoxycytidine (mutant enzyme Q81E, at pH 7.6 and 37°C) [Chen 2017]; 0.0217 mM for 2-amino-8-(1'-beta-D-2'-deoxyribofuranosyl)-imidazo[1,2-a]-1,3,5-triazin-4(8H)-one (mutant enzyme Q81E, at pH 7.6 and 37°C) [Chen 2017]; 0.09 mM for 2-amino-8-(1'-beta-D-2'-deoxyribofuranosyl)-imidazo[1,2-a]-1,3,5-triazin-4(8H)-one (wild type enzyme, at pH 7.6 and 37°C) [Chen 2017]; 0.1017 mM for 6-amino-5-nitro-3-(1'-beta-D-2'-deoxyribofuranosyl)-2(1H)-pyridone (wild type enzyme, at pH 7.6 and 37°C) [Chen 2017]; 0.4307 mM for 2'-deoxyguanosine (wild type enzyme, at pH 7.6 and 37°C) [Chen 2017]
KM in Drosophila melanogaster: 1.612 mM for 2'-deoxyguanosine (mutant enzyme Q81E, at pH 7.6 and 37°C) [Chen 2017]
kcat in Drosophila melanogaster: 15 s-1 for thymidine (pH 8.0, 22°C) [Munch-Petersen 1998b]; 15 s-1 for 2'-deoxycytidine (pH 8.0, 22°C) [Munch-Petersen 1998b]; 18-19 s-1 for 2'-deoxyadenosine (pH 8.0, 22°C) [Munch-Petersen 1998b]; 18-19 s-1 for 2'-deoxyguanosine (pH 8.0, 22°C) [Munch-Petersen 1998b]; 14.2 s-1 for thymidine (pH 7.8, 22°C, recombinant enzyme) [Munch-Petersen 2000, Knecht 2000]; 15.1 s-1 for 2'-deoxyguanosine (pH 7.8, 22°C, recombinant enzyme) [Munch-Petersen 2000, Knecht 2000]; 16.5 s-1 for 2'-deoxycytidine (pH 7.8, 22°C, recombinant enzyme) [Munch-Petersen 2000, Knecht 2000]; 20.6 s-1 for 2'-deoxyadenosine (pH 7.8, 22°C, recombinant enzyme) [Munch-Petersen 2000, Knecht 2000]; 0.036 s-1 for 3'-azido-2',3'-dideoxythymidine [Knecht 2000]; 0.052 s-1 for 3'-azido-2',3'-dideoxythymidine (mutant enzyme N45D/N64D) [Knecht 2000]; 0.076 s-1 for 2'-deoxyguanosine (mutant enzyme N45D/N64D) [Knecht 2000]; 0.54 s-1 for 2',3'-dideoxycytidine (mutant enzyme N45D/N64D) [Knecht 2000]; 0.828 s-1 for 2'-deoxyadenosine (mutant enzyme N45D/N64D) [Knecht 2000]; 1.22 s-1 for thymidine (mutant enzyme N45D/N64D) [Knecht 2000]; 4.03 s-1 for 2'-deoxycytidine (mutant enzyme N45D/N64D) [Knecht 2000]; 4.2 s-1 for 2',3'-dideoxycytidine [Knecht 2000]; 0.034 s-1 for thymidine (recombinant mutant M88R/A110D) [Knecht 2002a]; 0.037 s-1 for thymidine (recombinant mutant V84M) [Knecht 2002a]; 0.073 s-1 for 2'-deoxyguanosine (recombinant mutant A110D) [Knecht 2002a]; 0.084 s-1 for 2'-deoxyadenosine (recombinant mutant A110D) [Knecht 2002a]; 0.11 s-1 for thymidine (recombinant mutant V84A/M88R/A110D) [Knecht 2002a]; 0.13 s-1 for thymidine (recombinant mutant M88R) [Knecht 2002a]; 0.22 s-1 for 2'-deoxyguanosine (recombinant mutant V84M) [Knecht 2002a]; 0.23 s-1 for thymidine (recombinant mutant V84S/M88R/A110D) [Knecht 2002a]; 0.27 s-1 for 2'-deoxycytidine (recombinant mutant A110D) [Knecht 2002a]; 0.35 s-1 for thymidine (recombinant mutant A110D) [Knecht 2002a]; 0.64 s-1 for 2'-deoxyguanosine (recombinant mutant V84S) [Knecht 2002a]; 0.83 s-1 for thymidine (recombinant mutant V84S) [Knecht 2002a]; 0.83 s-1 for 2'-deoxycytidine (recombinant mutant V84S) [Knecht 2002a]; 0.93 s-1 for Dideoxycytidine (recombinant mutant V84A) [Knecht 2002a]; 1.1 s-1 for 2'-deoxyadenosine (recombinant mutant V84S) [Knecht 2002a]; 1.36 s-1 for 2'-deoxyadenosine (recombinant mutant V84M) [Knecht 2002a]; 1.62 s-1 for 2'-deoxycytidine (recombinant mutant V84S/M88R/A110D) [Knecht 2002a]; 1.73 s-1 for 2'-deoxyguanosine (recombinant mutant V84A/M88R/A110D) [Knecht 2002a]
kcat in Drosophila melanogaster: 1.8 s-1 for 2'-deoxycytidine (recombinant mutant V84M) [Knecht 2002a]; 1.88 s-1 for 2'-deoxyadenosine (recombinant mutant M88R) [Knecht 2002a]; 1.94 s-1 for 2'-deoxycytidine (recombinant mutant V84A/M88R/A110D) [Knecht 2002a]; 2.7 s-1 for 2'-deoxyguanosine (recombinant mutant M88R) [Knecht 2002a]; 2.8 s-1 for 2'-deoxyguanosine (recombinant mutant V84A) [Knecht 2002a]; 2.97 s-1 for thymidine (recombinant mutant V84A) [Knecht 2002a]; 3.2 s-1 for 2'-deoxyadenosine (recombinant mutant V84S/M88R/A110D) [Knecht 2002a]; 3.5 s-1 for 2'-deoxycytidine (recombinant mutant M88R/A110D) [Knecht 2002a]; 3.5 s-1 for 2'-deoxyadenosine (recombinant mutant V84A/M88R/A110D) [Knecht 2002a]; 3.7 s-1 for 2'-deoxyguanosine (recombinant mutant M88R/A110D) [Knecht 2002a]; 3.7 s-1 for 2'-deoxyadenosine (recombinant mutant V84A) [Knecht 2002a]; 4.2 s-1 for Dideoxycytidine (recombinant wild-type enzyme) [Knecht 2002a]; 4.4 s-1 for 2'-deoxycytidine (recombinant mutant V84A) [Knecht 2002a]; 4.6 s-1 for 2'-deoxyguanosine (recombinant mutant V84S/M88R/A110D) [Knecht 2002a]; 6.9 s-1 for 2'-deoxyadenosine (recombinant mutant M88R/A110D) [Knecht 2002a]; 7.5 s-1 for 2'-deoxycytidine (recombinant mutant M88R) [Knecht 2002a]; 14.2 s-1 for thymidine (recombinant wild-type enzyme) [Knecht 2002a]; 15.1 s-1 for 2'-deoxyguanosine (recombinant wild-type enzyme) [Knecht 2002a]; 16.5 s-1 for 2'-deoxycytidine (recombinant wild-type enzyme) [Knecht 2002a]; 20.6 s-1 for 2'-deoxyadenosine (recombinant wild-type enzyme) [Knecht 2002a]; 0.03 s-1 for 3'-azido-2',3'-didehydro-3'-deoxythymidine (recombinant mutant N45D) [Welin 2005]; 0.037 s-1 for 3'-azido-2',3'-didehydro-3'-deoxythymidine (recombinant mutant N64D) [Welin 2005]; 0.12 s-1 for 2'-deoxyguanosine (recombinant mutant N64D) [Welin 2005]; 0.4 s-1 for 2'-deoxyadenosine (recombinant mutant N64D) [Welin 2005]; 0.82 s-1 for 2'-deoxythymidine (recombinant mutant N64D) [Welin 2005]; 1.3 s-1 for 2'-deoxyguanosine (recombinant mutant N45D) [Welin 2005]; 1.6 s-1 for 2'-deoxycytidine (recombinant mutants N45D and N64D) [Welin 2005]; 1.83 s-1 for 2'-deoxyadenosine (recombinant mutant N45D) [Welin 2005]; 2.6 s-1 for 2'-deoxythymidine (recombinant mutant N45D) [Welin 2005]; 0.0003 s-1 for 1-(beta-D-arabinofuranosyl)-thymine (37°C, pH 7.5, wild-type enzyme) [Egeblad-Welin 2007]; 0.00071 s-1 for 2'-deoxycytidine (37°C, pH 7.5, mutant enzyme E52D) [Egeblad-Welin 2007]; 0.00072 s-1 for 2'-deoxythymidine (37°C, pH 7.5, mutant enzyme E52D) [Egeblad-Welin 2007]
kcat in Drosophila melanogaster: 0.0012 s-1 for 2'-deoxycytidine (37°C, pH 7.5, mutant enzyme E52H) [Egeblad-Welin 2007]; 0.0029 s-1 for 1-(beta-D-arabinofuranosyl)-cytosine (37°C, pH 7.5, wild-type enzyme) [Egeblad-Welin 2007]; 0.0059 s-1 for 5-(E)-(2-bromvinyl)-2'-deoxyuridine (37°C, pH 7.5, wild-type enzyme) [Egeblad-Welin 2007]; 0.0067 s-1 for 2'-deoxythymidine (37°C, pH 7.5, mutant enzyme R105H) [Egeblad-Welin 2007]; 0.012 s-1 for 2'-deoxythymidine (37°C, pH 7.5, mutant enzyme E52H) [Egeblad-Welin 2007]; 0.0142 s-1 for 2'-deoxythymidine (37°C, pH 7.5, wild-type enzyme) [Egeblad-Welin 2007]; 0.0162 s-1 for 2'-deoxycytidine (37°C, pH 7.5, wild-type enzyme) [Egeblad-Welin 2007]; 0.055 s-1 for 2'-deoxycytidine (37°C, pH 7.5, mutant enzyme R105H) [Egeblad-Welin 2007]; 0.4 s-1 for 5-(E)-(2-bromvinyl)-2'-deoxyuridine (37°C, pH 7.5, mutant enzyme Y70W) [Egeblad-Welin 2007]; 1 s-1 for 1-(beta-D-arabinofuranosyl)-thymine (37°C, pH 7.5, mutant enzyme Y70W) [Egeblad-Welin 2007]; 2.1 s-1 for 1-(beta-D-arabinofuranosyl)-cytosine (37°C, pH 7.5, mutant enzyme Y70W) [Egeblad-Welin 2007]; 2.3 s-1 for 2'-deoxythymidine (37°C, pH 7.5, mutant enzyme Y70W) [Egeblad-Welin 2007]; 5.4 s-1 for 2'-deoxythymidine (37°C, pH 7.5, mutant enzyme Q81N) [Egeblad-Welin 2007]; 6.6 s-1 for 2'-deoxycytidine (37°C, pH 7.5, mutant enzyme Q81N) [Egeblad-Welin 2007]; 6.8 s-1 for 2'-deoxycytidine (37°C, pH 7.5, mutant enzyme Y70W) [Egeblad-Welin 2007]; turnover-numbers of chimeric enzymes [Gerth 2007]; 6.5 s-1 for 2'-deoxy-2',2'-difluorocytidine [Knecht 2009]; 0.00583 s-1 for 6-amino-5-nitro-3-(1'-beta-D-2'-deoxyribofuranosyl)-2(1H)-pyridone (wild type enzyme, at pH 7.6 and 37°C) [Chen 2017]; 0.067 s-1 for 6-amino-5-nitro-3-(1'-beta-D-2'-deoxyribofuranosyl)-2(1H)-pyridone (mutant enzyme Q81E, at pH 7.6 and 37°C) [Chen 2017]; 0.728 s-1 for 2'-deoxyguanosine (mutant enzyme Q81E, at pH 7.6 and 37°C) [Chen 2017]; 0.817 s-1 for 2-amino-8-(1'-beta-D-2'-deoxyribofuranosyl)-imidazo[1,2-a]-1,3,5-triazin-4(8H)-one (wild type enzyme, at pH 7.6 and 37°C) [Chen 2017]; 1.283 s-1 for 2'-deoxyguanosine (wild type enzyme, at pH 7.6 and 37°C) [Chen 2017]; 1.398 s-1 for 2-amino-8-(1'-beta-D-2'-deoxyribofuranosyl)-imidazo[1,2-a]-1,3,5-triazin-4(8H)-one (mutant enzyme Q81E, at pH 7.6 and 37°C) [Chen 2017]; 1.433 s-1 for 2'-deoxycytidine (wild type enzyme, at pH 7.6 and 37°C) [Chen 2017]; 2.1 s-1 for 2'-deoxycytidine (mutant enzyme Q81E, at pH 7.6 and 37°C) [Chen 2017]
kcat/KM in Drosophila melanogaster: 314 mM-1 s-1 for 2'-deoxy-2',2'-difluorocytidine [Knecht 2009]; 0.0583 mM-1 s-1 for 6-amino-5-nitro-3-(1'-beta-D-2'-deoxyribofuranosyl)-2(1H)-pyridone (wild type enzyme, at pH 7.6 and 37°C) [Chen 2017]; 0.45 mM-1 s-1 for 2'-deoxyguanosine (mutant enzyme Q81E, at pH 7.6 and 37°C) [Chen 2017]; 3 mM-1 s-1 for 2'-deoxyguanosine (wild type enzyme, at pH 7.6 and 37°C) [Chen 2017]; 9 mM-1 s-1 for 2-amino-8-(1'-beta-D-2'-deoxyribofuranosyl)-imidazo[1,2-a]-1,3,5-triazin-4(8H)-one (wild type enzyme, at pH 7.6 and 37°C) [Chen 2017]; 65 mM-1 s-1 for 2-amino-8-(1'-beta-D-2'-deoxyribofuranosyl)-imidazo[1,2-a]-1,3,5-triazin-4(8H)-one (mutant enzyme Q81E, at pH 7.6 and 37°C) [Chen 2017]; 98.3 mM-1 s-1 for 6-amino-5-nitro-3-(1'-beta-D-2'-deoxyribofuranosyl)-2(1H)-pyridone (mutant enzyme Q81E, at pH 7.6 and 37°C) [Chen 2017]; 165 mM-1 s-1 for 2'-deoxycytidine (wild type enzyme, at pH 7.6 and 37°C) [Chen 2017]; 183.3 mM-1 s-1 for 2'-deoxycytidine (mutant enzyme Q81E, at pH 7.6 and 37°C) [Chen 2017]
Specific activity in Drosophila melanogaster: 30 µmol/min/mg [Munch-Petersen 1998a]; 29.4 µmol/min/mg [Munch-Petersen 1998b]; 0.35 µmol/min/mg (C-terminal truncated enzyme rDm-dNKDELTAC30) [Munch-Petersen 2000]; 23.8 µmol/min/mg (C-terminal truncated enzyme rDm-dNKDELTAC10) [Munch-Petersen 2000]; 36.5 µmol/min/mg (recombinant enzyme) [Munch-Petersen 2000]; 51.6 µmol/min/mg (C-terminal truncated enzyme rDm-dNKDELTAC20) [Munch-Petersen 2000]; catalytic efficiencies of wild-type and mutant enzymes, overview [Knecht 2002a]; substrate specificities of wild-type and mutant enzymes [Solaroli 2003]; 2.7 µmol/min/mg (substrates 2'-deoxyadenosine and ATP) [Krawiec 2003b]; 3 µmol/min/mg (substrates 2'-deoxycytidine and ATP) [Krawiec 2003b]
Function in Drosophila melanogaster: physiological function (dNK expression increases substantially sensitivity of cells to 5-aza-2'-deoxycytidine and 2'-deoxy-zebularine) [Betham 2010]; enzyme identification using a mutagenic nucleoside analogue 2-hydroxy-2'-deoxyadenosine 5'-monophosphate, overview. Method development and evaluation for in vivo evolution selection method for active deoxyribonucleoside kinase proteins, including selection of antibiotic-resistant colonies resulting frommutations by phosphorylated 2-hydroxy-deoxyadenosine and the subsequent isolation of the plasmid DNAs. Fifteen Dm-dNK mutants selected after the seventh and eighth evolutioncycles are actually active in vivo, one shows activity similar to the wild-typ enzyme [Kamiya 2016]; evolution (evolution of dNKs, overview. The two families of dNKs, the TK1-like kinases and the non-TK1-like kinases, have overall unique monomer structures and only share significant protein sequence similarity at the Ploop, a glycine rich ATP binding domain close to the N-terminus. This suggests that the two families have different evolutionary origins. The insect dNK is a non-TK1 like kinase) [Slot Christiansen 2015]; structure of non-TK1 like kinases, overview [Slot Christiansen 2015]; physiological function (DmdNK is cell cycle regulated and under the control of cyclin E and the dE2F1 transcription factor, involved in G1/S phase transition) [Slot Christiansen 2015]; physiological function (no differences between mutant cytosolic Dm-dNK, mitochondrial Dm-dNK, and wild-type nuclear Dm-dNK in regards to enzyme activity, cellular sensitivity to nucleoside analogues, or bystander cell killing. Tan IIA may influence the bystander effect of cancer cells expressing Dm-dNK by regulating the expression of Cx43 and Cx26. Tanshinone (Tan) IIA is a fat-soluble and pharmacologically active ingredient of Danshen, a traditional Chinese medicine used in the treatment of cardiovascular diseases. It is isolated from the rhizome of a Chinese herb Salvia miltiorrhiza. Tan IIA treatment of osteosarcoma cells results in the upregulation of Cx43 and Cx26 proteins) [Jiang 2015]
Localisation in Drosophila melanogaster: nucleus [Zheng 2001]; nucleus (enzyme possesses 2 potential nuclear targeting sequences) [Knecht 2002b]; mitochondrion [Solaroli 2007]; mitochondrion (Dm-dNK localizes to the nucleus through a mitochondrial localization signal) [Jiang 2015]; nucleus (Dm-dNK localizes to the nucleus through a C-terminal nuclear localization signal) [Jiang 2015]
Source tissue in Drosophila melanogaster: embryo [Munch-Petersen 1998a, Munch-Petersen 1998b]; carcinoma cell [Jiang 2015]
Variants in Drosophila melanogaster: the deletion mutants rDm-dNKDELTAC10 and rDm-dNKDELTAC20 show the same substrate activity pattern as the recombinant wild-type enzyme. Relative phosphorylation of 2'-deoxycytidine and 2-chloro-2'-deoxyadenosine increases with increasing C-terminal truncation. The relative activities of rDm-dNKDELTAC10 and rDm-dNKDELTAC20 with deoxyribonucleosides remains largely unchanged, whereas there is a substantial decrease in the phosphorylation of the purine ribonucleosides adenosine and guanosine, as well as of all dideoxyribonucleosides and 3'-azido-2',3'-dideoxythymidine. The relative activities with the pyrimidine ribonucleosides and 1-beta-D-arabinofuranosylcytosine and 1-beta-D-arabinofuranosylthymine are not affected by the C-terminal deletions [Munch-Petersen 2000]; I102M/N117S/M118V/D208N (clones harbouring the mutant enzyme are more sensitive to 3'-azido-2',3'-dideoxythymidine and beta-D-arabinofuranosylcytosine) [Knecht 2000]; I47T/N210D (clones harbouring the mutant enzyme are more sensitive to 3'-azido-2',3'-dideoxythymidine and beta-D-arabinofuranosylcytosine) [Knecht 2000]; M1T/T85A/N121S (clones harbouring the mutant enzyme are more sensitive to 1-beta-D-arabinofuranosylcytosine and 2',3'-dideoxycytidine) [Knecht 2000]; N210D/L239P (clones harbouring the mutant enzyme are more sensitive to 3'-azido-2',3'-dideoxythymidine and beta-D-arabinofuranosylcytosine) [Knecht 2000]; N38D/N64D (clones harbouring the mutant enzyme are more sensitive specifically to 3'-azido-2',3'-dideoxythymidine) [Knecht 2000]; N45D/N64D (clones harbouring the mutant enzyme are more sensitive to 3'-azido-2',3'-dideoxythymidine and other nucleoside analogs) [Knecht 2000]; N45D/N64D (mutant enzyme with the largest und universal increase in sensitivity of all mutants tested. 316fold increase to 3'-azido-2',3'-dideoxythymidine, more than 11fold to 2',3'-dideoxycytidine, and 3.2fold increase in sensitivity to beta-D-arabinofuranosylcytosine and 2',3'-dideoxyadenosine. Higher Km-values for native substrates than wild-type enzyme and Vmax-values are substantially lower, decrease in feedback inhibition by TTP, Km and Vmax values for 3'-azido-2',3'-dideoxythymidine and Km value for 2',3'-dideoxycytidine are nearly unchanged) [Knecht 2000]; N59D/M118V/Y179H (clones harbouring the mutant enzyme are more sensitive to 3'-azido-2',3'-dideoxythymidine and beta-D-arabinofuranosylcytosine) [Knecht 2000]; N64S/L68S/M69L (clones harbouring the mutant enzyme are more sensitive specifically to 3'-azido-2',3'-dideoxythymidine) [Knecht 2000]
Variants in Drosophila melanogaster: T12A/V84A/N213S (clones harbouring the mutant enzyme are more sensitive to 1-beta-D-arabinofuranosylcytosine) [Knecht 2000]; T85A (clones harbouring the mutant enzyme are more sensitive to 1-beta-D-arabinofuranosylcytosine and 2',3'-dideoxycytidine) [Knecht 2000]; V84A (clones harbouring the mutant enzyme are more sensitive to 1-beta-D-arabinofuranosylcytosine) [Knecht 2000]; overexpression in cancer cell lines leads to increased cell sensitivity to several cytotoxic nucleoside analogues, expression of wild-type and mutant enzyme in an osteosarcoma cell line utilizing a replication-deficient retroviral vector reveals that the localization of the enzyme in cytosol or nucleus is not important for cell sensitivity and bystander cell killing [Zheng 2001]; R247S (site-directed mutagenesis, mutation abolishes nuclear import of the enzyme, the mutant enzyme is localized in the cytosol) [Zheng 2001]; N45D/N64D (site-directed mutagenesis, mutant shows increased drug sensitivity and decreased inhibition by dTTP compared to the wild-type enzyme) [Eriksson 2002]; A110D (site-directed mutagenesis, altered substrate specificity and kinetics, and highly reduced activity compared to the wild-type enzyme) [Knecht 2002a]; M88R (site-directed mutagenesis, altered substrate specificity and kinetics, and highly reduced activity compared to the wild-type enzyme) [Knecht 2002a]; M88R/A110D (site-directed mutagenesis, altered substrate specificity and kinetics, and highly reduced activity compared to the wild-type enzyme) [Knecht 2002a]; V84A (site-directed mutagenesis, altered substrate specificity and kinetics, and reduced activity compared to the wild-type enzyme) [Knecht 2002a]; V84A/M88R/A110D (site-directed mutagenesis, altered substrate specificity and kinetics, and highly reduced activity compared to the wild-type enzyme) [Knecht 2002a]; V84M (site-directed mutagenesis, altered substrate specificity and kinetics, and highly reduced activity compared to the wild-type enzyme) [Knecht 2002a]; V84S (site-directed mutagenesis, altered substrate specificity and kinetics, and reduced activity compared to the wild-type enzyme) [Knecht 2002a]; V84S/M88R/A110D (site-directed mutagenesis, altered substrate specificity and kinetics, and highly reduced activity compared to the wild-type enzyme) [Knecht 2002a]; F114A (site-directed mutagenesis, active site mutant, altered substrate specificity compared to the wild-type enzyme) [Solaroli 2003]; F114Y (site-directed mutagenesis, active site mutant, altered substrate specificity compared to the wild-type enzyme) [Solaroli 2003]

Enzyme: EC 2.7.1.145: deoxynucleoside kinase.

References:
[Munch-Petersen 1998a] Munch-Petersen, B.; Piskur, J.; Sondergaard, L. The single deoxynucleoside kinase in Drosophila melanogaster, Dm-dNK, is multifunctional and differs from the mammalian deoxynucleoside kinases (1998), Adv. Exp. Med. Biol., 431, 465-469.
[Munch-Petersen 1998b] Munch-Petersen, B.; Piskur, J.; Sondergaard, L. Four deoxynucleoside kinase activities from Drosophila melanogaster are contained within a single monomeric enzyme, a new multifunctional deoxynucleoside kinase (1998), J. Biol. Chem., 273, 3926-3931.
[Johansson 1999] Johansson, M.; van Rompay, A.R.; Degreve, B.; Balzarini, J.; Karlsson, A. Cloning and characterization of the multisubstrate deoxyribonucleoside kinase of Drosophila melanogaster (1999), J. Biol. Chem., 274, 23814-23819.
[Munch-Petersen 2000] Munch-Petersen, B.; Knecht, W.; Lenz, C.; Sondergaard, L.; Piskur, J. Functional expression of a multisubstrate deoxyribonucleoside kinase from Drosophila melanogaster and its C-terminal deletion mutants (2000), J. Biol. Chem., 275, 6673-6679.
[Balzarini 2000] Balzarini, J.; Degreve, B.; Hatse, S.; De Clercq, E.; Breuer, M.; Johansson, M.; Huybrechts, R.; Karlsson, A. The multifunctional deoxynucleoside kinase of insect cells is a target for the development of new insecticides (2000), Mol. Pharmacol., 57, 811-819.
[Knecht 2000] Knecht, W.; Munch-Petersen, B.; Piskur, J. Identification of residues involved in the specificity and regulation of the highly efficient multisubstrate deoxyribonucleoside kinase from Drosophila melanogaster (2000), J. Mol. Biol., 301, 827-837.
[Zheng 2001] Zheng, X.; Johansson, M.; Karlsson, A. Nucleoside analog cytotoxicity and bystander cell killing of cancer cells expressing Drosophila melanogaster deoxyribonucleoside kinase in the nucleus or cytosol (2001), Biochem. Biophys. Res. Commun., 289, 229-233.
[Krawiec 2003a] Krawiec, K.; Kierdaszuk, B.; Shugar, D. Inorganic tripolyphosphate (PPP(i)) as a phosphate donor for human deoxyribonucleoside kinases (2003), Biochem. Biophys. Res. Commun., 301, 192-197.
[Eriksson 2002] Eriksson, S.; Munch-Petersen, B.; Johansson, K.; Eklund, H. Structure and function of cellular deoxyribonucleoside kinases (2002), Cell. Mol. Life Sci., 59, 1327-1346.
[Knecht 2002a] Knecht, W.; Sandrini, M.P.; Johansson, K.; Eklund, H.; Munch-Petersen, B.; Piskur, J. A few amino acid substitutions can convert deoxyribonucleoside kinase specificity from pyrimidines to purines (2002), Embo J., 21, 1873-1880.
[Solaroli 2003] Solaroli, N.; Bjerke, M.; Amiri, M.H.; Johansson, M.; Karlsson, A. Active site mutants of Drosophila melanogaster multisubstrate deoxyribonucleoside kinase (2003), Eur. J. Biochem., 270, 2879-2884.
[Welin 2005] Welin, M.; Skovgaard, T.; Knecht, W.; Zhu, C.; Berenstein, D.; Munch-Petersen, B.; Piskur, J.; Eklund, H. Structural basis for the changed substrate specificity of Drosophila melanogaster deoxyribonucleoside kinase mutant N64D (2005), FEBS J., 272, 3733-3742.
[Knecht 2002b] Knecht, W.; Petersen, G.E.; Munch-Petersen, B.; Piskur, J. Deoxyribonucleoside kinases belonging to the thymidine kinase 2 (TK2)-like group vary significantly in substrate specificity, kinetics and feed-back regulation (2002), J. Mol. Biol., 315, 529-540.
[Krawiec 2003b] Krawiec, K.; Kierdaszuk, B.; Kalinichenko, E.N.; Rubinova, E.B.; Mikhailopulo, I.A.; Eriksson, S.; Munch-Petersen, B.; Shugar, D. Ability of adenosine-2'(3')-deoxy-3'(2')-triphosphates and related analogues to replace ATP as phosphate donor for all human and Drosphila melanogaster deoxyribonucleoside kinases (2003), Nucleosides Nucleotides Nucleic Acids, 22, 1525-1529.
[Solaroli 2004] Solaroli, N.; Bjerke, M.; Johansson, M.; Karlsson, A. Investigation of the substrate recognition of Drosophila melanogaster nucleoside kinase by site directed mutagenesis (2004), Nucleosides Nucleotides Nucleic Acids, 23, 1527-1529.
[Egeblad-Welin 2007] Egeblad-Welin, L.; Sonntag, Y.; Eklund, H.; Munch-Petersen, B. Functional studies of active-site mutants from Drosophila melanogaster deoxyribonucleoside kinase. Investigations of the putative catalytic glutamate-arginine pair and of residues responsible for substrate specificity (2007), FEBS J., 274, 1542-1551.
[Gerth 2007] Gerth, M.L.; Lutz, S. Non-homologous recombination of deoxyribonucleoside kinases from human and Drosophila melanogaster yields human-like enzymes with novel activities (2007), J. Mol. Biol., 370, 742-751.
[Solaroli 2007] Solaroli, N.; Zheng, X.; Johansson, M.; Balzarini, J.; Karlsson, A. Mitochondrial expression of the Drosophila melanogaster multisubstrate deoxyribonucleoside kinase (2007), Mol. Pharmacol., 72, 1593-1598.
[Knecht 2009] Knecht, W.; Mikkelsen, N.E.; Clausen, A.R.; Willer, M.; Eklund, H.; Gojkovic, Z.; Piskur, J. Drosophila melanogaster deoxyribonucleoside kinase activates gemcitabine (2009), Biochem. Biophys. Res. Commun., 382, 430-433.
[Betham 2010] Betham, B.; Shalhout, S.; Marquez, V.E.; Bhagwat, A.S. Use of Drosophila deoxynucleoside kinase to study mechanism of toxicity and mutagenicity of deoxycytidine analogs in Escherichia coli (2010), DNA Repair, 9, 153-160.
[Kamiya 2016] Kamiya, H.; Ito, M.; Nishi, K.; Harashima, H.; J. Biotechnol. 228, 52-57 (2016) In vivo selection of active deoxyribonucleoside kinase by a mutagenic nucleoside analog
[Slot Christiansen 2015] Slot Christiansen, L.; Munch-Petersen, B.; Knecht, W. Non-viral deoxyribonucleoside kinases - diversity and practical use (2015), J. Genet. Genomics, 42, 235-248.
[Jiang 2015] Jiang, H.; Zhao, L.; Dong, X.; He, A.; Zheng, C.; Johansson, M.; Karlsson, A.; Zheng, X. Tanshinone IIA enhances bystander cell killing of cancer cells expressing Drosophila melanogaster deoxyribonucleoside kinase in nuclei and mitochondria (2015), Oncol. Rep., 34, 1487-1493.
[Chen 2017] Chen, F.; Zhang, Y.; Daugherty, A.B.; Yang, Z.; Shaw, R.; Dong, M.; Lutz, S.; Benner, S.A. Biological phosphorylation of an unnatural base pair (UBP) using a Drosophila melanogaster deoxynucleoside kinase (DmdNK) mutant (2017), PLoS ONE, 12, e0174163 .